One subsystem of OptFlux repository model iOD907, a genome-scale metabolic model of Kluyveromyces lactis NRRL Y-1140: 760 reactions and 262 genes (part 3 of 8).

- C00080 H+ [extracellular] + C06124_Sphingosine 1-phosphate_C18H38NO5P [cytoplasmic] ⇌ C00080 H+ [cytoplasmic] + C06124_Sphingosine 1-phosphate_C18H38NO5P [extracellular]. T00714 312 0 C7 (1.0H+(EXTR)+1.0Sphingosine1-phosphate(CYTO)<=>1.0H+(CYTO)+1.0Sphingosine1-phosphate(EXTR)), encoded by KLLA0A04631g or KLLA0B00352g or KLLA0B06798g or KLLA0C18931g or KLLA0C19272g or KLLA0D12606g or KLLA0D19941g or KLLA0E03829g or KLLA0E09637g or KLLA0E09879g or KLLA0E24113g or KLLA0F03311g or KLLA0F13684g or KLLA0F17776g or KLLA0F18106g.
- C00487 Carnitine [extracellular] + C00080 H+ [extracellular] ⇌ C00487 Carnitine [cytoplasmic] + C00080 H+ [cytoplasmic]. T00785 C7 (1.0Carnitine(EXTR)+1.0H+(EXTR)<=>1.0Carnitine(CYTO)+1.0H+(CYTO)), encoded by KLLA0E16259g or KLLA0F10043g.
- C00179 Agmatine [extracellular] + C00080 H+ [cytoplasmic] ⇌ C00179 Agmatine [cytoplasmic] + C00080 H+ [extracellular]. T00390 C7 (1.0Agmatine(EXTR)+1.0H+(CYTO)<=>1.0Agmatine(CYTO)+1.0H+(EXTR)), encoded by KLLA0E03037g.
- C00147 Adenine [extracellular] + C00080 H+ [extracellular] → C00147 Adenine [cytoplasmic] + C00080 H+ [cytoplasmic]. T01639 C7 (1.0Adenine(EXTR)+1.0H+(EXTR)=>1.0Adenine(CYTO)+1.0H+(CYTO)), encoded by KLLA0C08283g or KLLA0D05060g.
- C00763 D-Proline [extracellular] + C00080 H+ [extracellular] ⇌ C00763 D-Proline [cytoplasmic] + C00080 H+ [cytoplasmic]. T00788 2 0 C7 (1.0D-Proline(EXTR)+1.0H+(EXTR)<=>1.0D-Proline(CYTO)+1.0H+(CYTO)), encoded by KLLA0E16259g or KLLA0F10043g.
- C00148 L-Proline [extracellular] + C00080 H+ [extracellular] ⇌ C00148 L-Proline [cytoplasmic] + C00080 H+ [cytoplasmic]. T00788 1 0 C7 (1.0L-Proline(EXTR)+1.0H+(EXTR)<=>1.0L-Proline(CYTO)+1.0H+(CYTO)), encoded by KLLA0E16259g or KLLA0F10043g.
- C00002 ATP [extracellular] + C00080 H+ [cytoplasmic] ⇌ C00002 ATP [cytoplasmic] + C00080 H+ [extracellular]. T01224 C7 (1.0ATP(EXTR)+1.0H+(CYTO)<=>1.0ATP(CYTO)+1.0H+(EXTR)), encoded by AAC_KLLA0E12365g or KLLA0A04631g or KLLA0B00352g or KLLA0B06798g or KLLA0B12826g or KLLA0C18931g or KLLA0D04950g or KLLA0D07073g or KLLA0D15015g or KLLA0D19941g or KLLA0E02817g or KLLA0E03829g or KLLA0E08911g or KLLA0E09637g or KLLA0E09879g or KLLA0E15445g or KLLA0E24113g or KLLA0F03311g or KLLA0F04697g or KLLA0F13684g or KLLA0F17776g or KLLA0F18106g.
- C00235_Dimethylallyl diphosphate_C5H12O7P2 [cytoplasmic] + C00002 ATP [cytoplasmic] + C00001 H2O [cytoplasmic] → C00235_Dimethylallyl diphosphate_C5H12O7P2 [extracellular] + C00009 Orthophosphate [cytoplasmic] + C00008 ADP [cytoplasmic]. T02790 577 0 0 0 0 C7 (1.0Dimethylallyldiphosphate(CYTO)+1.0ATP(CYTO)+1.0H2O(CYTO)=>1.0Dimethylallyldiphosphate(EXTR)+1.0Orthophosphate(CYTO)+1.0ADP(CYTO)), encoded by DNF3_KLULA_DRS2_KLLA0E01651g or DRS2_KLULA_KLLA0A04015g or NEO1_KLULA_ALA2_KLLA0C08393g or SPF1_KLULA_KLLA0E22265g or YPK9_KLULA_KLLA0B08217g.
- C00002 ATP [cytoplasmic] + C00001 H2O [cytoplasmic] + C00188 L-Threonine [extracellular] → C00009 Orthophosphate [cytoplasmic] + C00008 ADP [cytoplasmic] + C00188 L-Threonine [cytoplasmic]. T02699 0 0 901 0 0 C7 (1.0ATP(CYTO)+1.0H2O(CYTO)+1.0L-Threonine(EXTR)=>1.0Orthophosphate(CYTO)+1.0ADP(CYTO)+1.0L-Threonine(CYTO)), encoded by KLLA0D03476g.
- C00002 ATP [cytoplasmic] + C00001 H2O [cytoplasmic] + C00188 L-Threonine [cytoplasmic] → C00009 Orthophosphate [cytoplasmic] + C00008 ADP [cytoplasmic] + C00188 L-Threonine [extracellular]. T02578 0 0 901 0 0 C7 (1.0ATP(CYTO)+1.0H2O(CYTO)+1.0L-Threonine(CYTO)=>1.0Orthophosphate(CYTO)+1.0ADP(CYTO)+1.0L-Threonine(EXTR)), encoded by KLLA0D04554g or KLLA0F21692g.
- C00065 L-Serine [cytoplasmic] + C00188 L-Threonine [extracellular] ⇌ C00065 L-Serine [extracellular] + C00188 L-Threonine [cytoplasmic]. T01489 C7 (1.0L-Serine(CYTO)+1.0L-Threonine(EXTR)<=>1.0L-Serine(EXTR)+1.0L-Threonine(CYTO)), encoded by KLLA0F07645g.
- C00188 L-Threonine [cytoplasmic] + C00080 H+ [mitochondrial] ⇌ C00188 L-Threonine [mitochondrial] + C00080 H+ [cytoplasmic]. T00714 901 0 C4 (1.0H+(MITO)+1.0L-Threonine(CYTO)<=>1.0H+(CYTO)+1.0L-Threonine(MITO)), encoded by KLLA0A04631g or KLLA0B00352g or KLLA0B06798g or KLLA0B13233g or KLLA0C00220g or KLLA0C18931g or KLLA0C19272g or KLLA0D12606g or KLLA0D19941g or KLLA0E00507g or KLLA0E03829g or KLLA0E09637g or KLLA0E09879g or KLLA0E24113g or KLLA0F03311g or KLLA0F07645g or KLLA0F13684g or KLLA0F17776g or KLLA0F18106g.
- C00149 (S)-Malate [extracellular] + C00080 H+ [cytoplasmic] ⇌ C00149 (S)-Malate [cytoplasmic] + C00080 H+ [extracellular]. T01272 C9 (1.0(S)-Malate(EXTR)+1.0H+(CYTO)<=>1.0(S)-Malate(CYTO)+1.0H+(EXTR)), encoded by AAC_KLLA0E12365g or KLLA0B12826g or KLLA0D04950g or KLLA0D07073g or KLLA0D15015g or KLLA0E09703g or KLLA0E15445g or KLLA0F04697g.
- C00380 Cytosine [extracellular] + C00080 H+ [extracellular] → C00380 Cytosine [cytoplasmic] + C00080 H+ [cytoplasmic]. T01637 C7 (1.0Cytosine(EXTR)+1.0H+(EXTR)=>1.0Cytosine(CYTO)+1.0H+(CYTO)), encoded by KLLA0C08283g or KLLA0D05060g.
- C00158 Citrate [extracellular] + C00080 H+ [cytoplasmic] ⇌ C00158 Citrate [cytoplasmic] + C00080 H+ [extracellular]. T01267 C9 (1.0Citrate(EXTR)+1.0H+(CYTO)<=>1.0Citrate(CYTO)+1.0H+(EXTR)), encoded by AAC_KLLA0E12365g or KLLA0B12826g or KLLA0D04950g or KLLA0D07073g or KLLA0D15015g or KLLA0E09703g or KLLA0E15445g or KLLA0F04697g.
- C00242 Guanine [extracellular] + C00080 H+ [extracellular] → C00242 Guanine [cytoplasmic] + C00080 H+ [cytoplasmic]. T01640 C7 (1.0Guanine(EXTR)+1.0H+(EXTR)=>1.0Guanine(CYTO)+1.0H+(CYTO)), encoded by KLLA0C08283g or KLLA0D05060g.
- C06104 Adipate [extracellular] + C00080 H+ [cytoplasmic] ⇌ C06104 Adipate [cytoplasmic] + C00080 H+ [extracellular]. T01266 C9 (1.0Adipate(EXTR)+1.0H+(CYTO)<=>1.0Adipate(CYTO)+1.0H+(EXTR)), encoded by AAC_KLLA0E12365g or KLLA0B12826g or KLLA0D04950g or KLLA0D07073g or KLLA0D15015g or KLLA0E09703g or KLLA0E15445g or KLLA0F04697g.
- C00262 Hypoxanthine [extracellular] + C00080 H+ [extracellular] → C00262 Hypoxanthine [cytoplasmic] + C00080 H+ [cytoplasmic]. T01641 C7 (1.0Hypoxanthine(EXTR)+1.0H+(EXTR)=>1.0Hypoxanthine(CYTO)+1.0H+(CYTO)), encoded by KLLA0C08283g or KLLA0D05060g.
- C00311 Isocitrate [extracellular] + C00080 H+ [cytoplasmic] ⇌ C00311 Isocitrate [cytoplasmic] + C00080 H+ [extracellular]. T01278 C9 (1.0Isocitrate(EXTR)+1.0H+(CYTO)<=>1.0Isocitrate(CYTO)+1.0H+(EXTR)), encoded by KLLA0B12826g or KLLA0D07073g or KLLA0E09703g.
- C00311 Isocitrate [cytoplasmic] ⇌ C00311 Isocitrate [extracellular]. T00016 2264 C9 (1.0Isocitrate(CYTO)<=>1.0Isocitrate(EXTR)), encoded by GRP78_KLLA0D09559g or KLLA0E15423g.
- C00149 (S)-Malate [cytoplasmic] + C00311 Isocitrate [extracellular] + C00080 H+ [extracellular] ⇌ C00149 (S)-Malate [extracellular] + C00311 Isocitrate [cytoplasmic] + C00080 H+ [cytoplasmic]. T01342 C9 (1.0(S)-Malate(CYTO)+1.0Isocitrate(EXTR)+1.0H+(EXTR)<=>1.0(S)-Malate(EXTR)+1.0Isocitrate(CYTO)+1.0H+(CYTO)), encoded by AAC_KLLA0E12365g or KLLA0B12826g or KLLA0D04950g or KLLA0D07073g or KLLA0D15015g or KLLA0E02817g or KLLA0E08911g or KLLA0E09703g or KLLA0E15445g or KLLA0F04697g.
- C00036 Oxaloacetate [extracellular] + C00080 H+ [cytoplasmic] ⇌ C00036 Oxaloacetate [cytoplasmic] + C00080 H+ [extracellular]. T01268 C9 (1.0Oxaloacetate(EXTR)+1.0H+(CYTO)<=>1.0Oxaloacetate(CYTO)+1.0H+(EXTR)), encoded by AAC_KLLA0E12365g or KLLA0B12826g or KLLA0D04950g or KLLA0D07073g or KLLA0D15015g or KLLA0E09703g or KLLA0E15445g or KLLA0F04697g.
- C00036 Oxaloacetate [cytoplasmic] ⇌ C00036 Oxaloacetate [extracellular]. T00016 4954 C9 (1.0Oxaloacetate(CYTO)<=>1.0Oxaloacetate(EXTR)), encoded by GRP78_KLLA0D09559g or KLLA0E15423g.
- C00026 2-Oxoglutarate [cytoplasmic] + C00036 Oxaloacetate [extracellular] ⇌ C00026 2-Oxoglutarate [extracellular] + C00036 Oxaloacetate [cytoplasmic]. T01244 C9 (1.02-Oxoglutarate(CYTO)+1.0Oxaloacetate(EXTR)<=>1.02-Oxoglutarate(EXTR)+1.0Oxaloacetate(CYTO)), encoded by KLLA0B12826g or KLLA0D07073g.
- C00149 (S)-Malate [cytoplasmic] + C00036 Oxaloacetate [extracellular] ⇌ C00149 (S)-Malate [extracellular] + C00036 Oxaloacetate [cytoplasmic]. T01248 C9 (1.0(S)-Malate(CYTO)+1.0Oxaloacetate(EXTR)<=>1.0(S)-Malate(EXTR)+1.0Oxaloacetate(CYTO)), encoded by KLLA0B12826g or KLLA0D07073g.
- C00036 Oxaloacetate [cytoplasmic] + C00042 Succinate [extracellular] ⇌ C00036 Oxaloacetate [extracellular] + C00042 Succinate [cytoplasmic]. T01255 C9 (1.0Oxaloacetate(CYTO)+1.0Succinate(EXTR)<=>1.0Oxaloacetate(EXTR)+1.0Succinate(CYTO)), encoded by KLLA0B12826g or KLLA0D07073g.
- C00122 Fumarate [cytoplasmic] + C00042 Succinate [mitochondrial] ⇌ C00122 Fumarate [mitochondrial] + C00042 Succinate [cytoplasmic]. T01207 C4 (1.0Fumarate(CYTO)+1.0Succinate(MITO)<=>1.0Fumarate(MITO)+1.0Succinate(CYTO)), encoded by AAC_KLLA0E12365g or KLLA0B12826g or KLLA0D04950g or KLLA0D07073g or KLLA0D15015g or KLLA0E15445g or KLLA0F04697g.
- C00026 2-Oxoglutarate [cytoplasmic] + C00042 Succinate [extracellular] ⇌ C00026 2-Oxoglutarate [extracellular] + C00042 Succinate [cytoplasmic]. T01245 C9 (1.02-Oxoglutarate(CYTO)+1.0Succinate(EXTR)<=>1.02-Oxoglutarate(EXTR)+1.0Succinate(CYTO)), encoded by KLLA0B12826g or KLLA0D07073g.
- C00122 Fumarate [extracellular] + C00042 Succinate [cytoplasmic] ⇌ C00122 Fumarate [cytoplasmic] + C00042 Succinate [extracellular]. T01207 C9 (1.0Fumarate(EXTR)+1.0Succinate(CYTO)<=>1.0Fumarate(CYTO)+1.0Succinate(EXTR)), encoded by AAC_KLLA0E12365g or KLLA0B12826g or KLLA0D04950g or KLLA0D07073g or KLLA0D15015g or KLLA0E15445g or KLLA0F04697g.
- C00002 ATP [cytoplasmic] + C00001 H2O [cytoplasmic] + C00042 Succinate [extracellular] → C00009 Orthophosphate [cytoplasmic] + C00008 ADP [cytoplasmic] + C00042 Succinate [cytoplasmic]. T02699 0 0 908 0 0 C7 (1.0ATP(CYTO)+1.0H2O(CYTO)+1.0Succinate(EXTR)=>1.0Orthophosphate(CYTO)+1.0ADP(CYTO)+1.0Succinate(CYTO)), encoded by KLLA0D03476g.
- C00149 (S)-Malate [cytoplasmic] + C00042 Succinate [extracellular] ⇌ C00149 (S)-Malate [extracellular] + C00042 Succinate [cytoplasmic]. T01249 C9 (1.0(S)-Malate(CYTO)+1.0Succinate(EXTR)<=>1.0(S)-Malate(EXTR)+1.0Succinate(CYTO)), encoded by KLLA0B12826g or KLLA0D07073g.
- C00080 H+ [extracellular] + C00042 Succinate [cytoplasmic] ⇌ C00080 H+ [cytoplasmic] + C00042 Succinate [extracellular]. T00714 908 0 C9 (1.0H+(EXTR)+1.0Succinate(CYTO)<=>1.0H+(CYTO)+1.0Succinate(EXTR)), encoded by AAC_KLLA0E12365g or KLLA0A04631g or KLLA0B00352g or KLLA0B06798g or KLLA0B12826g or KLLA0C18931g or KLLA0C19272g or KLLA0D07073g or KLLA0D12606g or KLLA0D15015g or KLLA0D19941g or KLLA0E03829g or KLLA0E09637g or KLLA0E09703g or KLLA0E09879g or KLLA0E24113g or KLLA0F03311g or KLLA0F04697g or KLLA0F13684g or KLLA0F17776g or KLLA0F18106g.
- C00080 H+ [mitochondrial] + C00487 Carnitine [cytoplasmic] ⇌ C00080 H+ [cytoplasmic] + C00487 Carnitine [mitochondrial]. T01384 1 0 C4 (1.0Carnitine(CYTO)+1.0H+(MITO)<=>1.0Carnitine(MITO)+1.0H+(CYTO)), encoded by AAC_KLLA0E12365g or KLLA0B12826g or KLLA0D04950g or KLLA0D07073g or KLLA0D14036g or KLLA0D15015g or KLLA0E08911g or KLLA0E09703g or KLLA0E15445g or KLLA0F04697g.
- C00026 2-Oxoglutarate [extracellular] + C00080 H+ [cytoplasmic] ⇌ C00026 2-Oxoglutarate [cytoplasmic] + C00080 H+ [extracellular]. T01263 C9 (1.02-Oxoglutarate(EXTR)+1.0H+(CYTO)<=>1.02-Oxoglutarate(CYTO)+1.0H+(EXTR)), encoded by AAC_KLLA0E12365g or KLLA0B12826g or KLLA0D04950g or KLLA0D07073g or KLLA0D15015g or KLLA0E09703g or KLLA0E15445g or KLLA0F04697g.
- C00051 Glutathione [extracellular] + C00080 H+ [extracellular] → C00051 Glutathione [cytoplasmic] + C00080 H+ [cytoplasmic]. T00873 32 0 C7 (1.0Glutathione(EXTR)+1.0H+(EXTR)=>1.0Glutathione(CYTO)+1.0H+(CYTO)), encoded by KLLA0D15378g or KLLA0E00397g or KLLA0E00419g or KLLA0E12915g or KLLA0F10747g.
- C00322 2-Oxoadipate [extracellular] + C00080 H+ [cytoplasmic] ⇌ C00322 2-Oxoadipate [cytoplasmic] + C00080 H+ [extracellular]. T01262 C9 (1.02-Oxoadipate(EXTR)+1.0H+(CYTO)<=>1.02-Oxoadipate(CYTO)+1.0H+(EXTR)), encoded by AAC_KLLA0E12365g or KLLA0B12826g or KLLA0D04950g or KLLA0D07073g or KLLA0D15015g or KLLA0E09703g or KLLA0E15445g or KLLA0F04697g.
- C00763 D-Proline [extracellular] + C00080 H+ [extracellular] → C00763 D-Proline [cytoplasmic] + C00080 H+ [cytoplasmic]. T00924 2 0 C7 (1.0D-Proline(EXTR)+1.0H+(EXTR)=>1.0D-Proline(CYTO)+1.0H+(CYTO)), encoded by KLLA0A06666g or KLLA0A06886g or KLLA0A06930g or KLLA0A10813g or KLLA0A11770g or KLLA0B00385g or KLLA0B06776g or KLLA0B09922g or KLLA0B13233g or KLLA0B14685g or KLLA0C01606g or KLLA0C02277g or KLLA0C02343g or KLLA0C02365g or KLLA0C13277g or KLLA0C15521g or KLLA0C15873g or KLLA0D16830g or KLLA0E06931g or KLLA0E08559g or KLLA0E12959g or KLLA0E13795g or KLLA0E14675g or KLLA0E16281g or KLLA0E24993g or KLLA0F01012g or KLLA0F23419g or KLLA0F27093g.
- C00956 L-2-Aminoadipate [extracellular] + C00080 H+ [cytoplasmic] ⇌ C00956 L-2-Aminoadipate [cytoplasmic] + C00080 H+ [extracellular]. T01265 C9 (1.0L-2-Aminoadipate(EXTR)+1.0H+(CYTO)<=>1.0L-2-Aminoadipate(CYTO)+1.0H+(EXTR)), encoded by KLLA0B12826g or KLLA0D04950g or KLLA0D07073g or KLLA0D15015g or KLLA0E09703g or KLLA0E15445g or KLLA0F04697g.
- C05688 L-Selenocysteine [extracellular] + C00080 H+ [extracellular] → C05688 L-Selenocysteine [cytoplasmic] + C00080 H+ [cytoplasmic]. T00925 1 0 C7 (1.0L-Selenocysteine(EXTR)+1.0H+(EXTR)=>1.0L-Selenocysteine(CYTO)+1.0H+(CYTO)), encoded by KLLA0A06666g or KLLA0A06886g or KLLA0A06930g or KLLA0A10813g or KLLA0A11770g or KLLA0B00385g or KLLA0B06776g or KLLA0B09922g or KLLA0B13233g or KLLA0B14685g or KLLA0C01606g or KLLA0C02277g or KLLA0C02343g or KLLA0C02365g or KLLA0C13277g or KLLA0C15521g or KLLA0C15873g or KLLA0D16830g or KLLA0E06931g or KLLA0E08559g or KLLA0E12959g or KLLA0E13795g or KLLA0E14675g or KLLA0E16281g or KLLA0E24993g or KLLA0F01012g or KLLA0F23419g or KLLA0F27093g.
- C01083 alpha,alpha-Trehalose [extracellular] + C00080 H+ [extracellular] ⇌ C01083 alpha,alpha-Trehalose [cytoplasmic] + C00080 H+ [cytoplasmic]. T00142 C7 (1.0alpha,alpha-Trehalose(EXTR)+1.0H+(EXTR)<=>1.0alpha,alpha-Trehalose(CYTO)+1.0H+(CYTO)), encoded by FRT1_KLLA0E09021g or HGT1_KLLA0A11110g or KLLA0B00264g or KLLA0D00253g or KLLA0D00374g or KLLA0D19953g or KLLA0E00287g or KLLA0E01783g or KLLA0E03037g or KLLA0E14653g or KLLA0E25015g or KLLA0F05181g or RAG1_KLLA0D13310g.
- C00077 L-Ornithine [extracellular] + C00080 H+ [cytoplasmic] ⇌ C00077 L-Ornithine [cytoplasmic] + C00080 H+ [extracellular]. T01394 1 0 C7 (1.0L-Ornithine(EXTR)+1.0H+(CYTO)<=>1.0L-Ornithine(CYTO)+1.0H+(EXTR)), encoded by AAC_KLLA0E12365g or KLLA0A04631g or KLLA0B00352g or KLLA0B06798g or KLLA0B12826g or KLLA0C18931g or KLLA0D04950g or KLLA0D07073g or KLLA0D15015g or KLLA0D19941g or KLLA0E02817g or KLLA0E03829g or KLLA0E09637g or KLLA0E09703g or KLLA0E09879g or KLLA0E15445g or KLLA0E24113g or KLLA0F03311g or KLLA0F04697g or KLLA0F13684g or KLLA0F17776g or KLLA0F18106g.
- C00080 H+ [extracellular] + C00062 L-Arginine [extracellular] → C00080 H+ [cytoplasmic] + C00062 L-Arginine [cytoplasmic]. T00899 C7 (1.0H+(EXTR)+1.0L-Arginine(EXTR)=>1.0H+(CYTO)+1.0L-Arginine(CYTO)), encoded by KLLA0A06666g or KLLA0A06886g or KLLA0A06930g or KLLA0A10813g or KLLA0A11770g or KLLA0B00385g or KLLA0B06776g or KLLA0B09922g or KLLA0B13233g or KLLA0B14685g or KLLA0C01606g or KLLA0C02277g or KLLA0C02343g or KLLA0C02365g or KLLA0C15521g or KLLA0C15873g or KLLA0D16830g or KLLA0E00507g or KLLA0E06931g or KLLA0E08559g or KLLA0E12959g or KLLA0E14675g or KLLA0E16281g or KLLA0E24993g or KLLA0F01012g or KLLA0F23419g or KLLA0F27093g.
- C00221 beta-D-Glucose [extracellular] + C00080 H+ [extracellular] ⇌ C00221 beta-D-Glucose [cytoplasmic] + C00080 H+ [cytoplasmic]. T00143 12 0 C7 (1.0beta-D-Glucose(EXTR)+1.0H+(EXTR)<=>1.0beta-D-Glucose(CYTO)+1.0H+(CYTO)), encoded by FRT1_KLLA0E09021g or HGT1_KLLA0A11110g or KLLA0A03223g or KLLA0B00264g or KLLA0C12309g or KLLA0D00253g or KLLA0D00374g or KLLA0D05379g or KLLA0D19953g or KLLA0E00287g or KLLA0E01783g or KLLA0E03037g or KLLA0E06755g or KLLA0E07063g or KLLA0E14653g or KLLA0E20945g or KLLA0E25015g or KLLA0F05181g or KLLA0F06853g or KLLA0F26246g or LAC12_KLLA0B14861g or RAG1_KLLA0D13310g.
- C00267 alpha-D-Glucose [extracellular] + C00080 H+ [extracellular] ⇌ C00267 alpha-D-Glucose [cytoplasmic] + C00080 H+ [cytoplasmic]. T00143 11 0 C7 (1.0alpha-D-Glucose(EXTR)+1.0H+(EXTR)<=>1.0alpha-D-Glucose(CYTO)+1.0H+(CYTO)), encoded by FRT1_KLLA0E09021g or HGT1_KLLA0A11110g or KLLA0A03223g or KLLA0B00264g or KLLA0C12309g or KLLA0D00253g or KLLA0D00374g or KLLA0D05379g or KLLA0D19953g or KLLA0E00287g or KLLA0E01783g or KLLA0E03037g or KLLA0E06755g or KLLA0E07063g or KLLA0E14653g or KLLA0E20945g or KLLA0E25015g or KLLA0F05181g or KLLA0F06853g or KLLA0F26246g or LAC12_KLLA0B14861g or RAG1_KLLA0D13310g.
- C00031 D-Glucose [extracellular] + C00080 H+ [extracellular] ⇌ C00031 D-Glucose [cytoplasmic] + C00080 H+ [cytoplasmic]. T00143 C7 (1.0D-Glucose(EXTR)+1.0H+(EXTR)<=>1.0D-Glucose(CYTO)+1.0H+(CYTO)), encoded by FRT1_KLLA0E09021g or HGT1_KLLA0A11110g or KLLA0A03223g or KLLA0B00264g or KLLA0C12309g or KLLA0D00253g or KLLA0D00374g or KLLA0D05379g or KLLA0D19953g or KLLA0E00287g or KLLA0E01783g or KLLA0E03037g or KLLA0E06755g or KLLA0E07063g or KLLA0E14653g or KLLA0E20945g or KLLA0E25015g or KLLA0F05181g or KLLA0F06853g or KLLA0F26246g or LAC12_KLLA0B14861g or RAG1_KLLA0D13310g.
- C00181 D-Xylose [extracellular] + C00080 H+ [extracellular] ⇌ C00181 D-Xylose [cytoplasmic] + C00080 H+ [cytoplasmic]. T00132 C7 (1.0D-Xylose(EXTR)+1.0H+(EXTR)<=>1.0D-Xylose(CYTO)+1.0H+(CYTO)), encoded by FRT1_KLLA0E09021g or HGT1_KLLA0A11110g or KLLA0A03223g or KLLA0B00264g or KLLA0C12309g or KLLA0D00253g or KLLA0D00374g or KLLA0D05379g or KLLA0D19953g or KLLA0E00287g or KLLA0E01783g or KLLA0E03037g or KLLA0E06755g or KLLA0E14653g or KLLA0E20945g or KLLA0E25015g or KLLA0F05181g or KLLA0F06853g or KLLA0F26246g or LAC12_KLLA0B14861g or RAG1_KLLA0D13310g.
- C00080 H+ [cytoplasmic] ⇌ C00080 H+ [extracellular]. T00016 2424 C9 (1.0H+(CYTO)<=>1.0H+(EXTR)), encoded by GRP78_KLLA0D09559g.
- C00073 L-Methionine [extracellular] + C00080 H+ [extracellular] → C00073 L-Methionine [cytoplasmic] + C00080 H+ [cytoplasmic]. T00922 C7 (1.0L-Methionine(EXTR)+1.0H+(EXTR)=>1.0L-Methionine(CYTO)+1.0H+(CYTO)), encoded by KLLA0A06666g or KLLA0A06886g or KLLA0A06930g or KLLA0A10813g or KLLA0A11770g or KLLA0B00385g or KLLA0B06776g or KLLA0B09922g or KLLA0B13233g or KLLA0B14685g or KLLA0C01606g or KLLA0C02277g or KLLA0C02343g or KLLA0C02365g or KLLA0C13277g or KLLA0C15521g or KLLA0C15873g or KLLA0D16830g or KLLA0E00507g or KLLA0E06931g or KLLA0E08559g or KLLA0E12959g or KLLA0E13795g or KLLA0E14675g or KLLA0E16281g or KLLA0E24993g or KLLA0F01012g or KLLA0F23419g or KLLA0F27093g.
- C14818 Fe2+ [cytoplasmic] + C00080 H+ [mitochondrial] ⇌ C14818 Fe2+ [mitochondrial] + C00080 H+ [cytoplasmic]. T01329 C4 (1.0Fe2+(CYTO)+1.0H+(MITO)<=>1.0Fe2+(MITO)+1.0H+(CYTO)), encoded by KLLA0B12826g or KLLA0D04950g or KLLA0D07073g or KLLA0D14036g or KLLA0D15015g or KLLA0E08911g or KLLA0E15445g or KLLA0F04697g or LEU5_KLULA_KLLA0E18701g.
- C00208 Maltose [extracellular] + C00080 H+ [extracellular] ⇌ C00208 Maltose [cytoplasmic] + C00080 H+ [cytoplasmic]. T00134 C7 (1.0Maltose(EXTR)+1.0H+(EXTR)<=>1.0Maltose(CYTO)+1.0H+(CYTO)), encoded by FRT1_KLLA0E09021g or HGT1_KLLA0A11110g or KLLA0B00264g or KLLA0D00253g or KLLA0D00374g or KLLA0D19953g or KLLA0E00287g or KLLA0E01783g or KLLA0E03037g or KLLA0E14653g or KLLA0E25015g or KLLA0F05181g or RAG1_KLLA0D13310g.
- C04327 4-Methyl-5-(2-phosphoethyl)-thiazole [cytoplasmic] + C00080 H+ [extracellular] ⇌ C04327 4-Methyl-5-(2-phosphoethyl)-thiazole [extracellular] + C00080 H+ [cytoplasmic]. T00716 523 0 C7 (1.04-Methyl-5-(2-phosphoethyl)-thiazole(CYTO)+1.0H+(EXTR)<=>1.04-Methyl-5-(2-phosphoethyl)-thiazole(EXTR)+1.0H+(CYTO)), encoded by KLLA0A04631g or KLLA0A10439g or KLLA0C19272g or KLLA0D19941g or KLLA0E09879g or KLLA0E14609g or KLLA0F13684g or KLLA0F17776g.
- C04294 5-(2-Hydroxyethyl)-4-methylthiazole [cytoplasmic] + C00080 H+ [extracellular] ⇌ C04294 5-(2-Hydroxyethyl)-4-methylthiazole [extracellular] + C00080 H+ [cytoplasmic]. T00716 524 0 C7 (1.05-(2-Hydroxyethyl)-4-methylthiazole(CYTO)+1.0H+(EXTR)<=>1.05-(2-Hydroxyethyl)-4-methylthiazole(EXTR)+1.0H+(CYTO)), encoded by KLLA0A04631g or KLLA0A10439g or KLLA0C19272g or KLLA0D19941g or KLLA0E09879g or KLLA0E14609g or KLLA0F13684g or KLLA0F17776g.
- C00068_Thiamin diphosphate_C12H19N4O7P2S [cytoplasmic] + C00080 H+ [extracellular] ⇌ C00068_Thiamin diphosphate_C12H19N4O7P2S [extracellular] + C00080 H+ [cytoplasmic]. T00716 578 0 C7 (1.0Thiamindiphosphate(CYTO)+1.0H+(EXTR)<=>1.0Thiamindiphosphate(EXTR)+1.0H+(CYTO)), encoded by KLLA0A04631g or KLLA0A10439g or KLLA0C19272g or KLLA0D19941g or KLLA0E09879g or KLLA0E14609g or KLLA0F13684g or KLLA0F17776g.
- C00504 Folate [cytoplasmic] + C00080 H+ [extracellular] ⇌ C00504 Folate [extracellular] + C00080 H+ [cytoplasmic]. T01187 C9 (1.0Folate(CYTO)+1.0H+(EXTR)<=>1.0Folate(EXTR)+1.0H+(CYTO)), encoded by AAC_KLLA0E12365g or KLLA0B12826g or KLLA0D04950g or KLLA0D07073g or KLLA0D15015g or KLLA0E02817g or KLLA0E08911g or KLLA0E09703g or KLLA0E15445g or KLLA0F04697g.
- C00158 Citrate [extracellular] + C00074 Phosphoenolpyruvate [cytoplasmic] + C00080 H+ [extracellular] ⇌ C00158 Citrate [cytoplasmic] + C00074 Phosphoenolpyruvate [extracellular] + C00080 H+ [cytoplasmic]. T01344 C9 (1.0Citrate(EXTR)+1.0Phosphoenolpyruvate(CYTO)+1.0H+(EXTR)<=>1.0Citrate(CYTO)+1.0Phosphoenolpyruvate(EXTR)+1.0H+(CYTO)), encoded by AAC_KLLA0E12365g or KLLA0B12826g or KLLA0D04950g or KLLA0D07073g or KLLA0D15015g or KLLA0E02817g or KLLA0E08911g or KLLA0E09703g or KLLA0E15445g or KLLA0F04697g.
- C14818 Fe2+ [extracellular] + C00080 H+ [cytoplasmic] ⇌ C14818 Fe2+ [cytoplasmic] + C00080 H+ [extracellular]. T01329 C9 (1.0Fe2+(EXTR)+1.0H+(CYTO)<=>1.0Fe2+(CYTO)+1.0H+(EXTR)), encoded by KLLA0B12826g or KLLA0D04950g or KLLA0D07073g or KLLA0D15015g or KLLA0E08911g or KLLA0E15445g or KLLA0F04697g.
- C00133 D-Alanine [extracellular] + C00080 H+ [extracellular] → C00133 D-Alanine [cytoplasmic] + C00080 H+ [cytoplasmic]. T00916 2 0 C7 (1.0D-Alanine(EXTR)+1.0H+(EXTR)=>1.0D-Alanine(CYTO)+1.0H+(CYTO)), encoded by KLLA0A06666g or KLLA0A06886g or KLLA0A06930g or KLLA0A10813g or KLLA0A11770g or KLLA0B00385g or KLLA0B06776g or KLLA0B09922g or KLLA0B13233g or KLLA0B14685g or KLLA0C01606g or KLLA0C02277g or KLLA0C02343g or KLLA0C02365g or KLLA0C13277g or KLLA0C15521g or KLLA0C15873g or KLLA0D16830g or KLLA0E06931g or KLLA0E08559g or KLLA0E12959g or KLLA0E13795g or KLLA0E14675g or KLLA0E16281g or KLLA0E24993g or KLLA0F01012g or KLLA0F23419g or KLLA0F27093g.
- C03680 4-Imidazolone-5-propanoate [cytoplasmic] + C00080 H+ [extracellular] ⇌ C03680 4-Imidazolone-5-propanoate [extracellular] + C00080 H+ [cytoplasmic]. T00716 177 0 C7 (1.04-Imidazolone-5-propanoate(CYTO)+1.0H+(EXTR)<=>1.04-Imidazolone-5-propanoate(EXTR)+1.0H+(CYTO)), encoded by KLLA0A04631g or KLLA0A10439g or KLLA0C19272g or KLLA0D19941g or KLLA0E09879g or KLLA0E14609g or KLLA0F13684g or KLLA0F17776g.
- C00468 Estrone [cytoplasmic] + C00080 H+ [extracellular] ⇌ C00468 Estrone [extracellular] + C00080 H+ [cytoplasmic]. T00714 1864 0 C7 (1.0Estrone(CYTO)+1.0H+(EXTR)<=>1.0Estrone(EXTR)+1.0H+(CYTO)), encoded by KLLA0A04631g or KLLA0B00352g or KLLA0B06798g or KLLA0C18931g or KLLA0C19272g or KLLA0D12606g or KLLA0D19941g or KLLA0E03829g or KLLA0E09637g or KLLA0E09879g or KLLA0E24113g or KLLA0F03311g or KLLA0F13684g or KLLA0F17776g or KLLA0F18106g.
- C05827_Methylimidazole acetaldehyde_C6H8N2O [cytoplasmic] + C00080 H+ [extracellular] ⇌ C05827_Methylimidazole acetaldehyde_C6H8N2O [extracellular] + C00080 H+ [cytoplasmic]. T00716 229 0 C7 (1.0Methylimidazoleacetaldehyde(CYTO)+1.0H+(EXTR)<=>1.0Methylimidazoleacetaldehyde(EXTR)+1.0H+(CYTO)), encoded by KLLA0A04631g or KLLA0A10439g or KLLA0C19272g or KLLA0D19941g or KLLA0E09879g or KLLA0E14609g or KLLA0F13684g or KLLA0F17776g.
- C05130 Imidazole-4-acetaldehyde [cytoplasmic] + C00080 H+ [extracellular] ⇌ C05130 Imidazole-4-acetaldehyde [extracellular] + C00080 H+ [cytoplasmic]. T00716 207 0 C7 (1.0Imidazole-4-acetaldehyde(CYTO)+1.0H+(EXTR)<=>1.0Imidazole-4-acetaldehyde(EXTR)+1.0H+(CYTO)), encoded by KLLA0A04631g or KLLA0A10439g or KLLA0C19272g or KLLA0D19941g or KLLA0E09879g or KLLA0E14609g or KLLA0F13684g or KLLA0F17776g.
- C02835 Imidazole-4-acetate [cytoplasmic] + C00080 H+ [extracellular] ⇌ C02835 Imidazole-4-acetate [extracellular] + C00080 H+ [cytoplasmic]. T00716 281 0 C7 (1.0Imidazole-4-acetate(CYTO)+1.0H+(EXTR)<=>1.0Imidazole-4-acetate(EXTR)+1.0H+(CYTO)), encoded by KLLA0A04631g or KLLA0A10439g or KLLA0C19272g or KLLA0D19941g or KLLA0E09879g or KLLA0E14609g or KLLA0F13684g or KLLA0F17776g.
- C08362_(9Z)-Hexadecenoic acid_C16H30O2 [cytoplasmic] + C00080 H+ [extracellular] ⇌ C08362_(9Z)-Hexadecenoic acid_C16H30O2 [extracellular] + C00080 H+ [cytoplasmic]. T00625 C7 (1.0(9Z)-Hexadecenoicacid(CYTO)+1.0H+(EXTR)<=>1.0(9Z)-Hexadecenoicacid(EXTR)+1.0H+(CYTO)), encoded by KLLA0D19941g or KLLA0E09879g or KLLA0F17776g.
- C00158 Citrate [extracellular] + C00149 (S)-Malate [cytoplasmic] + C00080 H+ [extracellular] ⇌ C00158 Citrate [cytoplasmic] + C00149 (S)-Malate [extracellular] + C00080 H+ [cytoplasmic]. T01341 C9 (1.0Citrate(EXTR)+1.0(S)-Malate(CYTO)+1.0H+(EXTR)<=>1.0Citrate(CYTO)+1.0(S)-Malate(EXTR)+1.0H+(CYTO)), encoded by AAC_KLLA0E12365g or KLLA0B12826g or KLLA0D04950g or KLLA0D07073g or KLLA0D15015g or KLLA0E02817g or KLLA0E08911g or KLLA0E09703g or KLLA0E15445g or KLLA0F04697g.
- C01929 L-Histidinal [cytoplasmic] + C00080 H+ [extracellular] ⇌ C01929 L-Histidinal [extracellular] + C00080 H+ [cytoplasmic]. T00716 292 0 C7 (1.0L-Histidinal(CYTO)+1.0H+(EXTR)<=>1.0L-Histidinal(EXTR)+1.0H+(CYTO)), encoded by KLLA0A04631g or KLLA0A10439g or KLLA0C19272g or KLLA0D19941g or KLLA0E09879g or KLLA0E14609g or KLLA0F13684g or KLLA0F17776g.
- C04666_D-erythro-1-(Imidazol-4-yl)glycerol 3-phosphate_C6H11N2O6P [cytoplasmic] + C00080 H+ [extracellular] ⇌ C04666_D-erythro-1-(Imidazol-4-yl)glycerol 3-phosphate_C6H11N2O6P [extracellular] + C00080 H+ [cytoplasmic]. T00716 463 0 C7 (1.0D-erythro-1-(Imidazol-4-yl)glycerol3-phosphate(CYTO)+1.0H+(EXTR)<=>1.0D-erythro-1-(Imidazol-4-yl)glycerol3-phosphate(EXTR)+1.0H+(CYTO)), encoded by KLLA0A04631g or KLLA0A10439g or KLLA0C19272g or KLLA0D19941g or KLLA0E09879g or KLLA0E14609g or KLLA0F13684g or KLLA0F17776g.
- C01267_3-(Imidazol-4-yl)-2-oxopropyl phosphate_C6H9N2O5P [cytoplasmic] + C00080 H+ [extracellular] ⇌ C01267_3-(Imidazol-4-yl)-2-oxopropyl phosphate_C6H9N2O5P [extracellular] + C00080 H+ [cytoplasmic]. T00716 468 0 C7 (1.03-(Imidazol-4-yl)-2-oxopropylphosphate(CYTO)+1.0H+(EXTR)<=>1.03-(Imidazol-4-yl)-2-oxopropylphosphate(EXTR)+1.0H+(CYTO)), encoded by KLLA0A04631g or KLLA0A10439g or KLLA0C19272g or KLLA0D19941g or KLLA0E09879g or KLLA0E14609g or KLLA0F13684g or KLLA0F17776g.
- C04051 5-Amino-4-imidazolecarboxyamide [cytoplasmic] + C00080 H+ [extracellular] ⇌ C04051 5-Amino-4-imidazolecarboxyamide [extracellular] + C00080 H+ [cytoplasmic]. T00716 350 0 C7 (1.05-Amino-4-imidazolecarboxyamide(CYTO)+1.0H+(EXTR)<=>1.05-Amino-4-imidazolecarboxyamide(EXTR)+1.0H+(CYTO)), encoded by KLLA0A04631g or KLLA0A10439g or KLLA0C19272g or KLLA0D19941g or KLLA0E09879g or KLLA0E14609g or KLLA0F13684g or KLLA0F17776g.
- C01204_Phytic acid_C6H18O24P6 [cytoplasmic] + C00080 H+ [extracellular] ⇌ C01204_Phytic acid_C6H18O24P6 [extracellular] + C00080 H+ [cytoplasmic]. T00714 1870 0 C7 (1.0Phyticacid(CYTO)+1.0H+(EXTR)<=>1.0Phyticacid(EXTR)+1.0H+(CYTO)), encoded by KLLA0A04631g or KLLA0B00352g or KLLA0B06798g or KLLA0C18931g or KLLA0C19272g or KLLA0D12606g or KLLA0D19941g or KLLA0E03829g or KLLA0E09637g or KLLA0E09879g or KLLA0E24113g or KLLA0F03311g or KLLA0F13684g or KLLA0F17776g or KLLA0F18106g.
- C05441_Vitamin D2_C28H44O [cytoplasmic] + C00080 H+ [extracellular] ⇌ C05441_Vitamin D2_C28H44O [extracellular] + C00080 H+ [cytoplasmic]. T00714 1868 0 C7 (1.0VitaminD2(CYTO)+1.0H+(EXTR)<=>1.0VitaminD2(EXTR)+1.0H+(CYTO)), encoded by KLLA0A04631g or KLLA0B00352g or KLLA0B06798g or KLLA0C18931g or KLLA0C19272g or KLLA0D12606g or KLLA0D19941g or KLLA0E03829g or KLLA0E09637g or KLLA0E09879g or KLLA0E24113g or KLLA0F03311g or KLLA0F13684g or KLLA0F17776g or KLLA0F18106g.
- C00009 Orthophosphate [mitochondrial] + C00008 ADP [mitochondrial] + 3 C00080 H+ [cytoplasmic] → C00001 H2O [mitochondrial] + C00002 ATP [mitochondrial] + 3 C00080 H+ [mitochondrial]. T02959 C4 (1.0Orthophosphate(MITO)+1.0ADP(MITO)+3.0H+(CYTO)=>1.0ATP(MITO)+1.0H2O(MITO)+3.0H+(MITO)), encoded by ATP6_KllafMp03 or ATP8_KllafMp04 or KLLA0C00550g or KLLA0C00957g or ATP9 [KllafMp01] or OST4_KLULA_KLLA0D19129g or PPA1_KLULA_KLLA0E11529g or STV1_KLULA_VPH1_KLLA0F26477g or VMA11_KLLA0C15917g or VMA3_KLULA_KLLA0E22441g or VPH1_KLULA_KLLA0C07491g.
- 2 C00125_Ferricytochrome c_C42H44FeN8O8S2R4 [mitochondrial] + 1.5 C00080 H+ [mitochondrial] + C00390 Ubiquinol C14H20O4(C5H8)n [mitochondrial] → C00399 Ubiquinone C14H18O4(C5H8)n [mitochondrial] + 2 C00126_Ferrocytochrome c_C42H44FeN8O8S2R4 [mitochondrial] + 1.5 C00080 H+ [cytoplasmic]. T03020 C4 (1Ubiquinol(MITO)+2.0Ferricytochromec(MITO)+1.5H+(MITO)=>1.0Ubiquinone(MITO)+2.0Ferrocytochromec(MITO)+1.5H+(CYTO)), encoded by CYT1_KLLA0F16555g or CYTB_KllafMp02.
- C00533_Nitric oxide_NO [cytoplasmic] + C00080 H+ [extracellular] ⇌ C00533_Nitric oxide_NO [extracellular] + C00080 H+ [cytoplasmic]. T00714 2393 0 C7 (1.0Nitricoxide(CYTO)+1.0H+(EXTR)<=>1.0Nitricoxide(EXTR)+1.0H+(CYTO)), encoded by KLLA0A04631g or KLLA0B00352g or KLLA0B06798g or KLLA0C18931g or KLLA0C19272g or KLLA0D12606g or KLLA0D19941g or KLLA0E03829g or KLLA0E09637g or KLLA0E09879g or KLLA0E24113g or KLLA0F03311g or KLLA0F13684g or KLLA0F17776g or KLLA0F18106g.
- C00002 ATP [cytoplasmic] + C00001 H2O [cytoplasmic] + C00533_Nitric oxide_NO [extracellular] → C00009 Orthophosphate [cytoplasmic] + C00008 ADP [cytoplasmic] + C00533_Nitric oxide_NO [cytoplasmic]. T02699 0 0 2393 0 0 C7 (1.0ATP(CYTO)+1.0H2O(CYTO)+1.0Nitricoxide(EXTR)=>1.0Orthophosphate(CYTO)+1.0ADP(CYTO)+1.0Nitricoxide(CYTO)), encoded by KLLA0D03476g.
- C00533_Nitric oxide_NO [cytoplasmic] → C00533_Nitric oxide_NO [extracellular]. T00129 17 C7 (1.0Nitricoxide(CYTO)=>1.0Nitricoxide(EXTR)), encoded by KLLA0A03883g or KLLA0A10681g or KLLA0C13233g or KLLA0C15961g or KLLA0E21759g or KLLA0F19448g.
- C00159 D-Mannose [extracellular] + C00080 H+ [extracellular] ⇌ C00159 D-Mannose [cytoplasmic] + C00080 H+ [cytoplasmic]. T00156 C7 (1.0D-Mannose(EXTR)+1.0H+(EXTR)<=>1.0D-Mannose(CYTO)+1.0H+(CYTO)), encoded by FRT1_KLLA0E09021g or HGT1_KLLA0A11110g or KLLA0A03223g or KLLA0C12309g or KLLA0D00374g or KLLA0D05379g or KLLA0D19953g or KLLA0E00287g or KLLA0E01783g or KLLA0E03037g or KLLA0E06755g or KLLA0E07063g or KLLA0E14653g or KLLA0E20945g or KLLA0E25015g or KLLA0F05181g or KLLA0F06853g or KLLA0F26246g or LAC12_KLLA0B14861g or RAG1_KLLA0D13310g.
- C02336 beta-D-Fructose [extracellular] + C00080 H+ [extracellular] ⇌ C02336 beta-D-Fructose [cytoplasmic] + C00080 H+ [cytoplasmic]. T00154 6 0 C7 (1.0beta-D-Fructose(EXTR)+1.0H+(EXTR)<=>1.0beta-D-Fructose(CYTO)+1.0H+(CYTO)), encoded by FRT1_KLLA0E09021g or HGT1_KLLA0A11110g or KLLA0A03223g or KLLA0B00264g or KLLA0C12309g or KLLA0D00253g or KLLA0D00374g or KLLA0D05379g or KLLA0D19953g or KLLA0E00287g or KLLA0E01783g or KLLA0E03037g or KLLA0E06755g or KLLA0E07063g or KLLA0E14653g or KLLA0E20945g or KLLA0E25015g or KLLA0F05181g or KLLA0F06853g or KLLA0F26246g or LAC12_KLLA0B14861g or RAG1_KLLA0D13310g.
- C00095 D-Fructose [extracellular] + C00080 H+ [extracellular] ⇌ C00095 D-Fructose [cytoplasmic] + C00080 H+ [cytoplasmic]. T00154 10 0 C7 (1.0D-Fructose(EXTR)+1.0H+(EXTR)<=>1.0D-Fructose(CYTO)+1.0H+(CYTO)), encoded by FRT1_KLLA0E09021g or HGT1_KLLA0A11110g or KLLA0A03223g or KLLA0B00264g or KLLA0C12309g or KLLA0D00253g or KLLA0D00374g or KLLA0D05379g or KLLA0D19953g or KLLA0E00287g or KLLA0E01783g or KLLA0E03037g or KLLA0E06755g or KLLA0E07063g or KLLA0E14653g or KLLA0E20945g or KLLA0E25015g or KLLA0F05181g or KLLA0F06853g or KLLA0F26246g or LAC12_KLLA0B14861g or RAG1_KLLA0D13310g.
- C00089 Sucrose [extracellular] + C00080 H+ [extracellular] ⇌ C00089 Sucrose [cytoplasmic] + C00080 H+ [cytoplasmic]. T00147 C7 (1.0Sucrose(EXTR)+1.0H+(EXTR)<=>1.0Sucrose(CYTO)+1.0H+(CYTO)), encoded by FRT1_KLLA0E09021g or HGT1_KLLA0A11110g or KLLA0B00264g or KLLA0C12309g or KLLA0D00253g or KLLA0D00374g or KLLA0D19953g or KLLA0E00287g or KLLA0E01783g or KLLA0E03037g or KLLA0E07063g or KLLA0E14653g or KLLA0E25015g or KLLA0F05181g or RAG1_KLLA0D13310g.
- C00216 D-Arabinose [extracellular] + C00080 H+ [extracellular] ⇌ C00216 D-Arabinose [cytoplasmic] + C00080 H+ [cytoplasmic]. T00160 C7 (1.0D-Arabinose(EXTR)+1.0H+(EXTR)<=>1.0D-Arabinose(CYTO)+1.0H+(CYTO)), encoded by FRT1_KLLA0E09021g or HGT1_KLLA0A11110g or KLLA0A03223g or KLLA0C12309g or KLLA0D00374g or KLLA0D05379g or KLLA0D19953g or KLLA0E00287g or KLLA0E01783g or KLLA0E03037g or KLLA0E06755g or KLLA0E14653g or KLLA0E20945g or KLLA0E25015g or KLLA0F05181g or KLLA0F06853g or KLLA0F26246g or LAC12_KLLA0B14861g or RAG1_KLLA0D13310g.
- C00095 D-Fructose [extracellular] ⇌ C00095 D-Fructose [cytoplasmic]. T00137 10 C7 (1.0D-Fructose(EXTR)<=>1.0D-Fructose(CYTO)), encoded by FRT1_KLLA0E09021g or HGT1_KLLA0A11110g or KLLA0A03223g or KLLA0B00264g or KLLA0C12309g or KLLA0D00253g or KLLA0D00374g or KLLA0D05379g or KLLA0D19953g or KLLA0E00287g or KLLA0E01783g or KLLA0E03037g or KLLA0E03829g or KLLA0E06755g or KLLA0E14653g or KLLA0E20945g or KLLA0E25015g or KLLA0F05181g or KLLA0F06853g or KLLA0F18106g or KLLA0F26246g or LAC12_KLLA0B14861g or RAG1_KLLA0D13310g.
- C00095 D-Fructose [extracellular] + C00366 Urate [cytoplasmic] ⇌ C00095 D-Fructose [cytoplasmic] + C00366 Urate [extracellular]. T00239 10 0 C7 (1.0D-Fructose(EXTR)+1.0Urate(CYTO)<=>1.0D-Fructose(CYTO)+1.0Urate(EXTR)), encoded by HGT1_KLLA0A11110g or KLLA0A03223g or KLLA0C12309g or KLLA0E03037g or KLLA0E06755g or KLLA0F06853g or KLLA0F26246g or RAG1_KLLA0D13310g.
- C00366 Urate [cytoplasmic] ⇌ C00366 Urate [extracellular]. T00016 3053 C9 (1.0Urate(CYTO)<=>1.0Urate(EXTR)), encoded by GRP78_KLLA0D09559g or KLLA0E15423g.
- C00366 Urate [extracellular] + C00080 H+ [extracellular] → C00366 Urate [cytoplasmic] + C00080 H+ [cytoplasmic]. T01667 C7 (1.0Urate(EXTR)+1.0H+(EXTR)=>1.0Urate(CYTO)+1.0H+(CYTO)), encoded by KLLA0D04356g.

Subsystem: Transporters pathway